# Avermectin B1b monosaccharide
KEGG compound C11965

Properties
  Formula: C40H58O11
  Exact mass: 714.3979
  Mol weight: 714.88

Reactions
  Avermectin B1b aglycone + dTDP-L-oleandrose <=> Avermectin B1b monosaccharide + dTDP (R06496, EC 2.4.1.-)
  Avermectin B1b monosaccharide + dTDP-L-oleandrose <=> Avermectin B1b + dTDP (R06497, EC 2.4.1.-)

Pathways
  Biosynthesis of 12-, 14- and 16-membered macrolides (map00522)
  Metabolic pathways (map01100)
  Biosynthesis of secondary metabolites (map01110)

Modules
  Avermectin biosynthesis, 2-methylbutanoyl-CoA/isobutyryl-CoA => 6,8a-Seco-6,8a-deoxy-5-oxoavermectin 1a/1b aglycone => avermectin A1a/B1a/A1b/B1b (M00777)

Classification
  Lipids > PK  Polyketides > PK04 Macrolides and lactone polyketides

Cross-references
  PubChem: 14126
  NIKKAJI: J2.778.606E
